Caption: Model of the regulatory pathway for the activity of the alternative sigma factor σB of S. aureus, which is homologous to the core regulatory pathway of B. subtilis. In these species, σB is negatively regulated by the anti-sigma factor RsbW, which additionally acts as a specific kinase for the anti-anti-sigma factor RsbV. RsbV activity depends on phosphorylation status, and inactive phosphorylated RsbV could be activated by dephosphorylation by the specific phosphatase RsbU. Transcriptional analysis of the deletion mutants generated in S. epidermidis in this study suggests that regulation of σB activity in this species is homologous to that in S. aureus and B. subtilis.
Paper: RsbU-Dependent Regulation of Staphylococcus epidermidis Biofilm Formation Is Mediated via the Alternative Sigma Factor σB by Repression of the Negative Regulator Gene icaR . Johannes K.-M. Knobloch, et al. Infect Immun. 2004 Jul;72(7):3838-3848. PMC427440, F1
Pathway figure: Model of the regulatory pathway for the activity of the alternative sigma factor σB of S
